# T1: Proteasome
Class: enzyme

Members:
proteasome 20S subunit beta 1: PSMB1 (proteasome 20S subunit beta 1)
proteasome 20S subunit beta 2: PSMB2 (proteasome 20S subunit beta 2)
proteasome 20S subunit beta 5: PSMB5 (proteasome 20S subunit beta 5)
proteasome 20S subunit beta 6: PSMB6 (proteasome 20S subunit beta 6)
proteasome 20S subunit beta 8: PSMB8 (proteasome 20S subunit beta 8)
proteasome 20S subunit beta 9: PSMB9 (proteasome 20S subunit beta 9)